Escherichia coli K-12 MG1655: enzymatic reactions outside pathways, EC 1.12

Source: EcoCyc

Reactions:
- H2 + 2 oxidized ferredoxin <=> 2 reduced ferredoxin + 2 H+ (EC 1.12.7.2; HYDROG-RXN)
   enzyme: hydrogenase, encoded by hycE (b2721) + hycB (b2724) + hycG (b2719) + hycF (b2720) + hycC (b2723) + hycD (b2722); evidence: experimental, PMID 7747941, 6360066, 2187144, 25157147
- 2 H2 + oxygen => 2 H2O (EC 1.12.98; RXN-16420)
   enzyme: hydrogen:oxygen oxidoreductase, encoded by hyaA (b0972) + hyaB (b0973) + hyaC (b0974); evidence: experimental, PMID 11506918, 19917611
- a menaquinone + 2 H+ [in] + H2 [out] <=> a menaquinol + 2 H+ [out] (EC 1.12.5.1; RXN0-5256; location: inner membrane (sensu Gram-negative Bacteria))
   enzyme: hydrogen:menaquinone oxidoreductase, encoded by hyaA (b0972) + hyaB (b0973) + hyaC (b0974); cofactors: NiFe(CO)(CN)2 cofactor, heme b, a [4Fe-3S] iron-sulfur cluster, [3Fe-4S] iron-sulfur cluster, [4Fe-4S] iron-sulfur cluster; inhibited by carbon monoxide, N-bromosuccinimide, azide, Co2+, METAL; Km H2 2 µM; evidence: experimental, PMID 3516689, 8858127, 1856178. Note: The representation of the hydrogenase 1 complex depicts the location of the donor (ie. H2) oxidation site and menaquinone reduction site at opposite sides of the membrane (H+/e- = 1). This representation has not been experimentally established.
